seleno-amino acid detoxification and volatilization III

Source: MetaCyc pathway diagram

Identifier: PWY-6933

Processes:
1. SAM + L-selenocysteine => H+ + SAH + Se-methyl-L-selenocysteine
   catalysed by: selenocysteine methyltransferase / homocysteine S-methyltransferase; selenocysteine methyltransferase
2. Se-methyl-L-selenocysteine => dimethyl diselenide
